MNXR165679: reaction in the MetaNetX namespace

Reaction: 2 2-aminophenol (MNXM1100) + A (MNXM35) + O2 (MNXM735438) = AH2 (MNXM1105763) + 2-aminophenoxazin-3-one (MNXM2601) + 2 H2O (WATER)
Not balanced or not checked.
Compounds:
- 2-aminophenol (MNXM1100; chebi:18112), C6H7NO, charge 0, SMILES NC1=C(O)C=CC=C1
- A (MNXM35; chebi:13193), H4*, charge 0, SMILES [H][*]([H])([H])[H]
- O2 (MNXM735438; chebi:15379), O2, charge 0, SMILES O=O
- AH2 (MNXM1105763; chebi:17499), H4*, charge 0, SMILES [H][*]([H])([H])[H]
- 2-aminophenoxazin-3-one (MNXM2601; chebi:17293), C12H8N2O2, charge 0, SMILES NC1=CC2=NC3=CC=CC=C3OC2=CC1=O
- H2O (WATER; mnx:WATER), H2O, charge 0, SMILES [H]O[H]

The same reaction in each source database:
- Rhea 14681: 2 2-aminophenol + A + O2 = 2-aminophenoxazin-3-one + AH2 + 2 H2O
